Text mining of the figure suggests these Homo sapiens genes: TIGAR, SCO2, GLS2

Caption: p53 effects multiple areas of cellular metabolism. p53 can repress the transcription of glucose transporters GLUT1 and GLUT4. TIGAR is upregulated by p53 to suppress glycolysis and divert the pathway into the pentose phosphate pathway. Not only does p53 effect glucose metabolism but also plays a role in mitochondrial respiration and ATP production via the upregulation of SCO2 and GLS2. SCO2 is essential for mediating the formation and stabilization of the COX complex and thus critical for oxidative phosphorylation. GLS2 is a protein that catalyzes glutamine into glutamate. Glutamate can then be converted to α-ketogluterate, a key component in the Krebs cycle.
Paper: Understanding the non-canonical pathways involved in p53-mediated tumor suppression. Kayla M. Hager, et al. Carcinogenesis. 2014 Apr;35(4):740-746. PMC3977149, F1
Pathway figure: p53 effects multiple areas of cellular metabolism
